Relations of Homo sapiens PENK in Comparative Toxicogenomics Database, through Pathway Commons
This database curates links between chemicals and genes. Its gene-to-gene pairs are inferred by rule, often only because both genes are linked to the same chemical, so the cited papers may not show a direct effect.

PENK has its expression controlled by NOG [PMID 27188386].
PENK is affected by 2,2',5,5'-tetrachlorobiphenyl [PMID 36804509]; 2,3,7,8-tetrachlorodibenzodioxine [PMID 36370075]; N-methyl-4-phenylpyridinium [PMID 24810058]; Resveratrol [PMID 23557933]; amphetamine [PMID 15814102]; arsenite(3-) [PMID 23974009]; benzo[a]pyrene [PMID 27901495]; cadmium atom [PMID 21694771]; carbamazepine [PMID 25979313]; cocaine [PMID 12523490, 15814102]; dorsomorphin [PMID 27188386]; ethanol [PMID 17934066, 20621659]; fomepizole [PMID 17934066]; fonofos [PMID 22847954]; medroxyprogesterone acetate [PMID 20843944]; methylmercury chloride [PMID 28001369]; parathion [PMID 22847954]; rotenone [PMID 29955902]; terbufos [PMID 22847954]; trichostatin A [PMID 24204683, 24935251]; triclosan [PMID 30510588]; valproic acid [PMID 23179753, 23665938, 24935251, 25979313, 26272509, 27188386 and 1 more]; vorinostat [PMID 27188386].